MYO1A (myosin IA)
Signalling relations curated in SPIKE. Organism: Homo sapiens.

Member of: Myo (family)
Interacts with: MAP3K3 (Y2H) [PMID 14743216, 17145710]; SMARCA5 [PMID 16514417]; BAZ1B [PMID 16514417]; GRB2 (Y2H) [PMID 17145710]; NEK6 (Y2H) [PMID 17145710]; PHLDA3 (Y2H) [PMID 17145710, 17353931]; FBL [PMID 16514417]; POLR1E [PMID 16514417]